UDP-N-acetylmuramoyl-L-alanyl-D-glutamyl-N6-(L-alanyl)-L-lysyl-D- alanyl-D-alanine (cpd02977) in ModelSEED biochemistry

formula C43H67N10O27P2, charge -3, mass 1217.0; SMILES CC(=O)N[C@H]1[C@@H](OP(=O)([O-])OP(=O)([O-])OC[C@H]2O[C@@H](n3ccc(=O)[nH]c3=O)[C@H](O)[C@@H]2O)O[C@H](CO)[C@@H](O)[C@@H]1O[C@H](C)C(=O)N[C@@H](C)C(=O)N[C@H](CCC(=O)N[C@@H](CCCCNC(=O)[C@H](C)[NH3+])C(=O)N[C@H](C)C(=O)N[C@H](C)C(=O)[O-])C(=O)[O-]; InChIKey BJRIMGIVIIHCDH-LSTIIZKUSA-K

Synonyms: UDP-N-acetyl-alpha-D-muramoyl-L-alanyl-gamma-D-glutamyl-N6-(L-alanyl)-L-lysyl-D-alanyl-D-alanine; UDP-N-acetyl-alpha-D-muramoyl-hexapeptide (E. faecalis); UDP-N-acetylmuramoyl-L-alanyl-D-glutamyl-N6-(L-alanyl)-L-lysyl-D-alanyl-D-alanine; UDP-N-acetylmuramoyl-L-alanyl-gamma-D-glutamyl-N6-(L-alanyl)-L-lysyl-D-alanyl-D-alanine; UDP-N-acetylmuramoyl-hexapeptide (E. faecalis)

KEGG C04894; MetaCyc UDP-N-ACETYLMURAMOYL-L-ALANYL-D-GLUTAMYL

Formed in:
- UDP-N-acetylmuramoyl-L-alanyl-D-glutamyl-L-lysyl-D-alanyl-D-alanine + L-Alanyl-tRNA <=> H+ + UDP-N-acetylmuramoyl-L-alanyl-D-glutamyl-N6-(L-alanyl)-L-lysyl-D- alanyl-D-alanine + tRNA (rxn06745, EC 2.3.2.10)
- UDPMurAc(oyl-L-Ala-D-gamma-Glu-L-Lys-D-Ala-D-Ala) + L-Alanyl-tRNA <=> H+ + UDP-N-acetylmuramoyl-L-alanyl-D-glutamyl-N6-(L-alanyl)-L-lysyl-D- alanyl-D-alanine + tRNA (rxn14201)
- UDPMurAc(oyl-L-Ala-D-gamma-Glu-L-Lys-D-Ala-D-Ala) + Charged-ALA-tRNAs <=> UDP-N-acetylmuramoyl-L-alanyl-D-glutamyl-N6-(L-alanyl)-L-lysyl-D- alanyl-D-alanine + ALA-tRNAs (rxn17489, EC 2.3.2.10)
- UDPMurAc(oyl-L-Ala-D-gamma-Glu-L-Lys-D-Ala-D-Ala) + L-Alanyl-tRNA <=> UDP-N-acetylmuramoyl-L-alanyl-D-glutamyl-N6-(L-alanyl)-L-lysyl-D- alanyl-D-alanine + tRNA(Ala) (rxn39471)
Consumed in:
- H+ + UDP-N-acetylmuramoyl-L-alanyl-D-glutamyl-N6-(L-alanyl)-L-lysyl-D- alanyl-D-alanine + Charged-SER-tRNAs <=> UDP-N-acetylmuramoyl-L-alanyl-D-glutamyl-N6-(L-alanyl-L-seryl)-L-lysyl-D-alanyl-D-alanine + SER-tRNAs (rxn21626, EC 2.3.2.-)